SPARCL1 (Homo sapiens): relations recorded in Comparative Toxicogenomics Database
Pathway Commons computed the links between genes from records about chemicals. Many just mean that two genes share a chemical or a treatment in the cited papers.

SPARCL1 has its expression controlled by INS [PMID 28628672]; PPARA [PMID 19710929].
SPARCL1 is affected by 17beta-estradiol [PMID 17404688, 20106945, 20660070, 32145629]; 2,3,7,8-tetrachlorodibenzodioxine [PMID 20106945, 22298810, 34747641]; 3-isobutyl-1-methyl-7H-xanthine [PMID 28628672]; Arsenic [PMID 25304211]; CGP 52608 [PMID 28238834]; Lasiocarpine [PMID 32234424]; O-methyleugenol [PMID 32234424]; Rosiglitazone [PMID 25572481]; aflatoxin B1 [PMID 20106945, 22100608, 27153756, 32234424]; all-trans-retinoic acid [PMID 21934132]; aristolochic acid A [PMID 33212167]; benzo[a]pyrene [PMID 20106945, 20713471, 27901495, 32234424]; bisphenol A [PMID 28628672]; calcitriol [PMID 16002434]; chitosan [PMID 36706893]; cordycepin [PMID 34858524]; cyclosporin A [PMID 20106945]; dexamethasone [PMID 28628672]; doxorubicin [PMID 29803840]; ethyl methanesulfonate [PMID 23649840]; formaldehyde [PMID 23649840]; indometacin [PMID 28628672]; lead(0) [PMID 28903495]; methyl methanesulfonate [PMID 23649840]; methylmercury chloride [PMID 23179753].
SPARCL1 is affected by pirinixic acid [PMID 19710929]; progesterone [PMID 17404688, 20660070, 20864642]; sodium arsenite [PMID 29301061]; troglitazone [PMID 25572481, 28973697]; valproic acid [PMID 23179753, 24383497, 25979313].
SPARCL1 is in a complex with RORA.